SYVN1 (synovial apoptosis inhibitor 1, synoviolin)
Signalling relations curated in SPIKE. Organism: Homo sapiens.

Interacts with: KLHDC3 (IP) [PMID 16713569]; ATN1 (IP) [PMID 16713569]; TP53 [PMID 17170702]; ERN1 (IP) [PMID 18369366]; UBE2J1 (Y2H) [PMID 19690564]; PSMD14 (IP) [PMID 16713569]; BRD3 (IP) [PMID 16713569]; UBE2Z (Y2H) [PMID 19690564]; USP7 (IP) [PMID 16713569]; WAS (IP) [PMID 16713569]; CKS1B (IP) [PMID 16713569]